Relations of Homo sapiens OR8D2 in Comparative Toxicogenomics Database, through Pathway Commons
Pathway Commons computed the links between genes from records about chemicals. Many just mean that two genes share a chemical or a treatment in the cited papers.

OR8D2 is affected by CGP 52608 [PMID 28238834]; aflatoxin B1 [PMID 27153756]; benzo[a]pyrene [PMID 27901495]; disodium selenite [PMID 18175754]; sodium arsenite [PMID 25879800].
OR8D2 is in a complex with RORA.